Pathway figure: Tim-3 Pathway Controls Regulatory and Effector T cell Balance during HCV Infection
Paper: Tim-3 Pathway Controls Regulatory and Effector T cell Balance during HCV Infection. Jonathan P. Moorman, et al. J Immunol. ;189(2):755-766. PMC3392408, F7

Caption: Our data support the proposed notion that HCV infection up-regulates the expression of Tim-3 and accumulation of Foxp3+ Tregs, inhibiting Foxp3− Teff responses and resulting in blunted antiviral T cell responses with decreased pro-inflammatory cytokines and increased anti-inflammatory cytokines that contribute to viral persistence. Specifically, HCV-mediated Tim-3 inhibit proliferation and induce apoptosis of activated CD25+Foxp3− Teffs, leading to impaired protective Th1 responses as well as limited pathogenic injury. Meanwhile, as a negative feedback mechanism, Tim-3 is also up-regulated and tempers CD25+Foxp3+ Tregs, which accumulate during HCV infection and may further dampen antiviral T cell responses. Notably, Tim-3 pathway fine-tunes the development and function of Foxp3+ Tregs and blocking Tim-3 signaling may correct the imbalance of Foxp3+ Tregs/Foxp3− Teffs established during HCV infection. Therefore, the counter-regulatory effect of Tim-3 on Tregs should be taken into account when manipulating this inhibitory pathway as a novel strategy for immunotherapy against chronic viral infection, so as to balance the protective immune responses and avoid T cell-dependent injury.
